Reaction: ATP + Hydrogencarbonate + Formamide <-> Unknown + ADP + Phosphate (SABIO-RK)
MetaNetX Reaction: MNXR133999

Oleomonas sagaranensis: urea carboxylase (EC 6.3.4.6). Source: Enzymatic characterization of a prokaryotic urea carboxylase (PMID 15090492).
  ATP + Formamide + Hydrogencarbonate => Unknown + Phosphate + ADP; rate law Michaelis-Menten; recombinant; pH 7.5, 25 °C; Km(Formamide) 0.0565 ± 0.0077 M, concentration(Hydrogencarbonate) 0.008 M, concentration(ATP) 0.001 M, kcat/Km(Formamide) 300 M^-1 s^-1, Vmax 0.0001343 ± 8.667e-06 mol s^-1 g^-1, kcat 16.8 ± 1.1 s^-1, concentration(Formamide) 0 to 0.01 M